Recon 2: Transport, extracellular (part 4 of 11)
Organism: Homo sapiens
1550 reactions and 255 genes.

- Sodium [extracellular space] + L-cysteine [cytosol] + L-isoleucine [extracellular space] → Sodium [cytosol] + L-cysteine [extracellular space] + L-isoleucine [cytosol]. Y+LAT2 Utilized transport, encoded by SLC7A6. PMID 14770309, 14770310.
- Sodium [extracellular space] + L-cysteine [extracellular space] + L-isoleucine [cytosol] → Sodium [cytosol] + L-cysteine [cytosol] + L-isoleucine [extracellular space]. Y+LAT2 Utilized transport, encoded by SLC7A6. PMID 14770309, 14770310.
- L-cysteine [cytosol] + L-lysinium(1+) [extracellular space] → L-cysteine [extracellular space] + L-lysinium(1+) [cytosol]. Amino Acid-Polyamine-Organocation (APC) TCDB:2.A.3.8.15, encoded by SLC7A9. PMID 14770309, 14770310.
- Sodium [extracellular space] + L-cysteine [extracellular space] + L-lysinium(1+) [cytosol] → Sodium [cytosol] + L-cysteine [cytosol] + L-lysinium(1+) [extracellular space]. Y+LAT2 Utilized transport, encoded by SLC7A6. PMID 14770309, 14770310.
- L-cysteine [cytosol] + Ornithine [extracellular space] → Ornithine [cytosol] + L-cysteine [extracellular space]. Amino Acid-Polyamine-Organocation (APC) TCDB:2.A.3.8.15, encoded by SLC7A9. PMID 14770309, 14770310.
- Sodium [extracellular space] + Ornithine [cytosol] + L-cysteine [extracellular space] → Sodium [cytosol] + L-cysteine [cytosol] + Ornithine [extracellular space]. Y+LAT2 Utilized transport, encoded by SLC7A6. PMID 14770309, 14770310.
- L-cysteine [cytosol] + L-histidine [extracellular space] → L-cysteine [extracellular space] + L-histidine [cytosol]. Amino Acid-Polyamine-Organocation (APC) TCDB:2.A.3.8.15, encoded by SLC7A9. PMID 14770309, 14770310.
- Sodium [extracellular space] + L-cysteine [extracellular space] + L-histidine [cytosol] → Sodium [cytosol] + L-cysteine [cytosol] + L-histidine [extracellular space]. Y+LAT2 Utilized transport, encoded by SLC7A6. PMID 14770309, 14770310.
- H+ [cytosol] + Sodium [extracellular space] + L-cysteine [extracellular space] ⇌ H+ [extracellular space] + Sodium [cytosol] + L-cysteine [cytosol]. transport of L-Cysteine into the cell coupled with co-transport with Sodium and counter transport with proton by SNAT5 transporter., encoded by SLC38A5. PMID 12845534, 18195088. SNAT5 performs both symport with sodium and antiport with proton, for the net transport of neutral amino acid into the cell. Cellular localization has been reported in stomach, brain, liver, lung, small intestine, spleen, colon and kidney. (PMID: 12845534)
- Sodium [extracellular space] + L-histidine [extracellular space] → Sodium [cytosol] + L-histidine [cytosol]. L-histidine transport in via sodium symport, encoded by (SLC6A14) or (SLC38A2). PMID 10747860, 10930503.
- H+ [cytosol] + 2 Sodium [extracellular space] + L-histidine [extracellular space] ⇌ H+ [extracellular space] + 2 Sodium [cytosol] + L-histidine [cytosol]. Histidine transport (Na, H coupled), encoded by SLC38A3. PMID 10823827, 12845534. SAB based om PMID 10823827
- L-lysinium(1+) [extracellular space] + L-histidine [cytosol] ⇌ L-lysinium(1+) [cytosol] + L-histidine [extracellular space]. Y+LAT2 Utilized transport, encoded by SLC7A6. PMID 14770309, 14770310.
- L-histidine [extracellular space] → L-histidine [cytosol]. L-histidine transport via diffusion (extracellular to cytosol), encoded by SLC38A4. PMID 11342143, 11414754.
- Ornithine [extracellular space] + L-histidine [cytosol] ⇌ Ornithine [cytosol] + L-histidine [extracellular space]. Y+LAT2 Utilized transport, encoded by SLC7A6. PMID 14770309, 14770310.
- Glycine [cytosol] + L-histidine [extracellular space] → Glycine [extracellular space] + L-histidine [cytosol]. Amino Acid-Polyamine-Organocation (APC) TCDB:2.A.3.8.15, encoded by SLC7A9. PMID 14770309, 14770310.
- Glycine [extracellular space] + L-methionine [cytosol] ⇌ Glycine [cytosol] + L-methionine [extracellular space]. Amino Acid-Polyamine-Organocation (APC) TCDB:2.A.3.8.1, encoded by SLC7A5. PMID 14770309, 14770310.
- Glycine [extracellular space] + L-tryptophan [cytosol] ⇌ Glycine [cytosol] + L-tryptophan [extracellular space]. Amino Acid-Polyamine-Organocation (APC) TCDB:2.A.3.8.1, encoded by SLC7A5. PMID 14770309, 14770310.
- Glycine [extracellular space] + L-phenylalanine [cytosol] ⇌ Glycine [cytosol] + L-phenylalanine [extracellular space]. Amino Acid-Polyamine-Organocation (APC) TCDB:2.A.3.8.1, encoded by SLC7A5. PMID 14770309, 14770310.
- Glycine [extracellular space] + L-tyrosine [cytosol] ⇌ Glycine [cytosol] + L-tyrosine [extracellular space]. Amino Acid-Polyamine-Organocation (APC) TCDB:2.A.3.8.1, encoded by SLC7A5. PMID 14770309, 14770310.
- Glycine [extracellular space] + L-proline [cytosol] ⇌ Glycine [cytosol] + L-proline [extracellular space]. Amino Acid-Polyamine-Organocation (APC) TCDB:2.A.3.8.1, encoded by SLC7A5. PMID 14770309, 14770310.
- Glycine [extracellular space] + L-valine [cytosol] ⇌ Glycine [cytosol] + L-valine [extracellular space]. Amino Acid-Polyamine-Organocation (APC) TCDB:2.A.3.8.1, encoded by SLC7A5. PMID 14770309, 14770310.
- Glycine [extracellular space] + L-homoserine [cytosol] ⇌ Glycine [cytosol] + L-homoserine [extracellular space]. Amino Acid-Polyamine-Organocation (APC) TCDB:2.A.3.8.1, encoded by SLC7A5. PMID 14770309, 14770310.
- Sodium [extracellular space] + L-glutamine [extracellular space] + Glycine [cytosol] → Sodium [cytosol] + L-glutamine [cytosol] + Glycine [extracellular space]. Y+LAT2 Utilized transport, encoded by SLC7A6. PMID 14770309, 14770310.
- H+ [cytosol] + 2 Sodium [extracellular space] + L-glutamine [extracellular space] ⇌ H+ [extracellular space] + 2 Sodium [cytosol] + L-glutamine [cytosol]. Glutamine transport (Na, H coupled), encoded by (SLC38A5) or (SLC38A3). PMID 10823827, 12845534. SAB based om PMID 10823827
- L-glutamine [cytosol] + D-serine [extracellular space] ⇌ L-glutamine [extracellular space] + D-serine [cytosol]. D-Serine/Glutamine reversible exchange, encoded by (SLC7A10) and (SLC3A2). PMID 10734121, 10863037, 14770310.
- Sodium [extracellular space] + L-glutamine [extracellular space] + L-serine [cytosol] → Sodium [cytosol] + L-glutamine [cytosol] + L-serine [extracellular space]. L-serine/L-glutamine Na-dependent exchange (Gln-L in), encoded by SLC1A5. PMID 14530974. SAB  see Kanai and Hediger 2004 (2003), PMID 14530974
- L-glutamine [cytosol] + L-serine [extracellular space] ⇌ L-glutamine [extracellular space] + L-serine [cytosol]. L-Serine/Glutamine reversible exchange, encoded by (SLC7A10) and (SLC3A2). PMID 10734121, 10863037, 14770310.
- Sodium [extracellular space] + L-glutamine [extracellular space] → Sodium [cytosol] + L-glutamine [cytosol]. L-glutamine reversible transport via sodium symport, encoded by (SLC38A1) or (SLC6A14) or (SLC38A2) or (SLC38A4) or ((SLC6A19) and (CLTRN or ACE2)). PMID 10747860, 10891391, 10930503, 11325958, 11342143, 11414754.
- Sodium [extracellular space] + L-glutamine [cytosol] + L-serine [extracellular space] → Sodium [cytosol] + L-glutamine [extracellular space] + L-serine [cytosol]. L-serine/L-glutamine Na-dependent exchange (Ser-L in), encoded by SLC1A5. PMID 14530974. SAB  see Kanai and Hediger 2004 (2003), PMID 14530974
- Sodium [extracellular space] + L-glutamine [extracellular space] + L-threonine [cytosol] → Sodium [cytosol] + L-glutamine [cytosol] + L-threonine [extracellular space]. L-threonine/L-glutamine Na-dependent exchange (Gln-L in), encoded by SLC1A5. PMID 14530974. SAB  see Kanai and Hediger 2004 (2003), PMID 14530974
- L-glutamine [cytosol] + L-threonine [extracellular space] ⇌ L-glutamine [extracellular space] + L-threonine [cytosol]. L-threonine/glycine reversible exchange, encoded by (SLC7A10) and (SLC3A2). PMID 10734121, 10863037, 14770310.
- L-glutamine [extracellular space] + L-methionine [cytosol] ⇌ L-glutamine [cytosol] + L-methionine [extracellular space]. Amino Acid-Polyamine-Organocation (APC) TCDB:2.A.3.8.1, encoded by SLC7A5. PMID 14770309, 14770310.
- Sodium [extracellular space] + L-glutamine [cytosol] + L-threonine [extracellular space] → Sodium [cytosol] + L-glutamine [extracellular space] + L-threonine [cytosol]. L-threonine/L-glutamine Na-dependent exchange (Thr-L in), encoded by SLC1A5. PMID 14530974. SAB  see Kanai and Hediger 2004 (2003), PMID 14530974
- L-glutamine [extracellular space] + L-tryptophan [cytosol] ⇌ L-glutamine [cytosol] + L-tryptophan [extracellular space]. Amino Acid-Polyamine-Organocation (APC) TCDB:2.A.3.8.1, encoded by SLC7A5. PMID 14770309, 14770310.
- L-glutamine [extracellular space] + L-phenylalanine [cytosol] ⇌ L-glutamine [cytosol] + L-phenylalanine [extracellular space]. Amino Acid-Polyamine-Organocation (APC) TCDB:2.A.3.8.1, encoded by SLC7A5. PMID 14770309, 14770310.
- L-glutamine [extracellular space] + L-tyrosine [cytosol] ⇌ L-glutamine [cytosol] + L-tyrosine [extracellular space]. Amino Acid-Polyamine-Organocation (APC) TCDB:2.A.3.8.1, encoded by SLC7A5. PMID 14770309, 14770310.
- L-glutamine [extracellular space] + L-leucine [cytosol] ⇌ L-glutamine [cytosol] + L-leucine [extracellular space]. Amino Acid-Polyamine-Organocation (APC) TCDB:2.A.3.8.1, encoded by SLC7A5. PMID 14770309, 14770310.
- L-glutamine [extracellular space] + L-proline [cytosol] ⇌ L-glutamine [cytosol] + L-proline [extracellular space]. Amino Acid-Polyamine-Organocation (APC) TCDB:2.A.3.8.1, encoded by SLC7A5. PMID 14770309, 14770310.
- L-glutamine [extracellular space] + L-valine [cytosol] ⇌ L-glutamine [cytosol] + L-valine [extracellular space]. Amino Acid-Polyamine-Organocation (APC) TCDB:2.A.3.8.1, encoded by SLC7A5. PMID 14770309, 14770310.
- L-glutamine [extracellular space] + L-homoserine [cytosol] ⇌ L-glutamine [cytosol] + L-homoserine [extracellular space]. Amino Acid-Polyamine-Organocation (APC) TCDB:2.A.3.8.1, encoded by SLC7A5. PMID 14770309, 14770310.
- L-glutamine [extracellular space] + L-isoleucine [cytosol] ⇌ L-glutamine [cytosol] + L-isoleucine [extracellular space]. Amino Acid-Polyamine-Organocation (APC) TCDB:2.A.3.8.1, encoded by SLC7A5. PMID 14770309, 14770310.
- Sodium [extracellular space] + L-glutamine [cytosol] + Glycine [extracellular space] → Sodium [cytosol] + L-glutamine [extracellular space] + Glycine [cytosol]. Y+LAT2 Utilized transport, encoded by SLC7A6. PMID 14770309, 14770310.
- Sodium [extracellular space] + L-glutamine [extracellular space] + L-methionine [cytosol] → Sodium [cytosol] + L-glutamine [cytosol] + L-methionine [extracellular space]. Y+LAT2 Utilized transport, encoded by SLC7A6. PMID 14770309, 14770310.
- Sodium [extracellular space] + L-glutamine [cytosol] + L-methionine [extracellular space] → Sodium [cytosol] + L-glutamine [extracellular space] + L-methionine [cytosol]. Y+LAT2 Utilized transport, encoded by SLC7A6. PMID 14770309, 14770310.
- Sodium [extracellular space] + L-glutamine [extracellular space] + L-tryptophan [cytosol] → Sodium [cytosol] + L-glutamine [cytosol] + L-tryptophan [extracellular space]. Y+LAT2 Utilized transport, encoded by SLC7A6. PMID 14770309, 14770310.
- Sodium [extracellular space] + L-glutamine [cytosol] + L-tryptophan [extracellular space] → Sodium [cytosol] + L-glutamine [extracellular space] + L-tryptophan [cytosol]. Y+LAT2 Utilized transport, encoded by SLC7A6. PMID 14770309, 14770310.
- Sodium [extracellular space] + L-glutamine [extracellular space] + L-phenylalanine [cytosol] → Sodium [cytosol] + L-glutamine [cytosol] + L-phenylalanine [extracellular space]. Y+LAT2 Utilized transport, encoded by SLC7A6. PMID 14770309, 14770310.
- Sodium [extracellular space] + L-glutamine [cytosol] + L-phenylalanine [extracellular space] → Sodium [cytosol] + L-glutamine [extracellular space] + L-phenylalanine [cytosol]. Y+LAT2 Utilized transport, encoded by SLC7A6. PMID 14770309, 14770310.
- Sodium [extracellular space] + L-glutamine [extracellular space] + L-tyrosine [cytosol] → Sodium [cytosol] + L-glutamine [cytosol] + L-tyrosine [extracellular space]. Y+LAT2 Utilized transport, encoded by SLC7A6. PMID 14770309, 14770310.
- Sodium [extracellular space] + L-glutamine [cytosol] + L-tyrosine [extracellular space] → Sodium [cytosol] + L-glutamine [extracellular space] + L-tyrosine [cytosol]. Y+LAT2 Utilized transport, encoded by SLC7A6. PMID 14770309, 14770310.
- Sodium [extracellular space] + L-glutamine [extracellular space] + L-leucine [cytosol] → Sodium [cytosol] + L-glutamine [cytosol] + L-leucine [extracellular space]. Y+LAT2 Utilized transport, encoded by SLC7A6. PMID 14770309, 14770310.
- Sodium [extracellular space] + L-glutamine [cytosol] + L-leucine [extracellular space] → Sodium [cytosol] + L-glutamine [extracellular space] + L-leucine [cytosol]. Y+LAT2 Utilized transport, encoded by SLC7A6. PMID 14770309, 14770310.
- Sodium [extracellular space] + L-glutamine [extracellular space] + L-proline [cytosol] → Sodium [cytosol] + L-glutamine [cytosol] + L-proline [extracellular space]. Y+LAT2 Utilized transport, encoded by SLC7A6. PMID 14770309, 14770310.
- Sodium [extracellular space] + L-glutamine [cytosol] + L-proline [extracellular space] → Sodium [cytosol] + L-glutamine [extracellular space] + L-proline [cytosol]. Y+LAT2 Utilized transport, encoded by SLC7A6. PMID 14770309, 14770310.
- Sodium [extracellular space] + L-glutamine [extracellular space] + L-valine [cytosol] → Sodium [cytosol] + L-glutamine [cytosol] + L-valine [extracellular space]. Y+LAT2 Utilized transport, encoded by SLC7A6. PMID 14770309, 14770310.
- Sodium [extracellular space] + L-glutamine [cytosol] + L-valine [extracellular space] → Sodium [cytosol] + L-glutamine [extracellular space] + L-valine [cytosol]. Y+LAT2 Utilized transport, encoded by SLC7A6. PMID 14770309, 14770310.
- Sodium [extracellular space] + L-glutamine [extracellular space] + L-homoserine [cytosol] → Sodium [cytosol] + L-glutamine [cytosol] + L-homoserine [extracellular space]. Y+LAT2 Utilized transport, encoded by SLC7A6. PMID 14770309, 14770310.
- Sodium [extracellular space] + L-glutamine [cytosol] + L-homoserine [extracellular space] → Sodium [cytosol] + L-glutamine [extracellular space] + L-homoserine [cytosol]. Y+LAT2 Utilized transport, encoded by SLC7A6. PMID 14770309, 14770310.
- Sodium [extracellular space] + L-glutamine [extracellular space] + L-isoleucine [cytosol] → Sodium [cytosol] + L-glutamine [cytosol] + L-isoleucine [extracellular space]. Y+LAT2 Utilized transport, encoded by SLC7A6. PMID 14770309, 14770310.
- Sodium [extracellular space] + L-glutamine [cytosol] + L-isoleucine [extracellular space] → Sodium [cytosol] + L-glutamine [extracellular space] + L-isoleucine [cytosol]. Y+LAT2 Utilized transport, encoded by SLC7A6. PMID 14770309, 14770310.
- Sodium [extracellular space] + L-glutamine [extracellular space] + L-lysinium(1+) [cytosol] → Sodium [cytosol] + L-glutamine [cytosol] + L-lysinium(1+) [extracellular space]. Y+LAT2 Utilized transport, encoded by SLC7A6. PMID 14770309, 14770310.
- L-glutamine [cytosol] + L-lysinium(1+) [extracellular space] → L-glutamine [extracellular space] + L-lysinium(1+) [cytosol]. Amino Acid-Polyamine-Organocation (APC) TCDB:2.A.3.8.15, encoded by SLC7A9. PMID 14770309, 14770310.
- Sodium [extracellular space] + Ornithine [cytosol] + L-glutamine [extracellular space] → Sodium [cytosol] + L-glutamine [cytosol] + Ornithine [extracellular space]. Y+LAT2 Utilized transport, encoded by SLC7A6. PMID 14770309, 14770310.
- L-glutamine [cytosol] + Ornithine [extracellular space] → Ornithine [cytosol] + L-glutamine [extracellular space]. Amino Acid-Polyamine-Organocation (APC) TCDB:2.A.3.8.15, encoded by SLC7A9. PMID 14770309, 14770310.
- Sodium [extracellular space] + L-glutamine [extracellular space] + L-histidine [cytosol] → Sodium [cytosol] + L-glutamine [cytosol] + L-histidine [extracellular space]. Y+LAT2 Utilized transport, encoded by SLC7A6. PMID 14770309, 14770310.
- L-glutamine [cytosol] + L-histidine [extracellular space] → L-glutamine [extracellular space] + L-histidine [cytosol]. Amino Acid-Polyamine-Organocation (APC) TCDB:2.A.3.8.15, encoded by SLC7A9. PMID 14770309, 14770310.
- L-glutamine [extracellular space] ⇌ L-glutamine [cytosol]. Major Facilitator(MFS) TCDB:2.A.1.44.1, encoded by SLC43A1. PMID 10049700, 10574970, 11389679, 11557028, 11564694, 12824232, 12930836, 14574404, 16288981, 911815.
- 2 Sodium [extracellular space] + L-glutamine [extracellular space] + Chloride [extracellular space] → 2 Sodium [cytosol] + L-glutamine [cytosol] + Chloride [cytosol]. Transport of L-Glutamine into the intestinal cells by ATB0 transporter, encoded by SLC6A14. PMID 18195088. ATB0 is both sodium and chloride coupled, with reaction stoichiometry 2Na+:1cl:1amino acid. The transporter is localted in the intestine, has a broad substrate specificity (both neutral and cationic amino acids), but is not involved in the transport of aspartate, glutamate and proline (PMID:18195088).
- Sodium [extracellular space] + Glycine [extracellular space] + L-histidine [cytosol] → Sodium [cytosol] + Glycine [cytosol] + L-histidine [extracellular space]. Y+LAT2 Utilized transport, encoded by SLC7A6. PMID 14770309, 14770310.
- Sodium [extracellular space] + Glycine [cytosol] + L-serine [extracellular space] → Sodium [cytosol] + Glycine [extracellular space] + L-serine [cytosol]. Y+LAT2 Utilized transport, encoded by SLC7A6. PMID 14770309, 14770310.
- Sodium [extracellular space] + Glycine [extracellular space] + L-serine [cytosol] → Sodium [cytosol] + Glycine [cytosol] + L-serine [extracellular space]. Y+LAT2 Utilized transport, encoded by SLC7A6. PMID 14770309, 14770310.
- Sodium [extracellular space] + Glycine [cytosol] + L-methionine [extracellular space] → Sodium [cytosol] + Glycine [extracellular space] + L-methionine [cytosol]. Y+LAT2 Utilized transport, encoded by SLC7A6. PMID 14770309, 14770310.
- Sodium [extracellular space] + Glycine [extracellular space] + L-methionine [cytosol] → Sodium [cytosol] + Glycine [cytosol] + L-methionine [extracellular space]. Y+LAT2 Utilized transport, encoded by SLC7A6. PMID 14770309, 14770310.
- Sodium [extracellular space] + Glycine [cytosol] + L-tryptophan [extracellular space] → Sodium [cytosol] + Glycine [extracellular space] + L-tryptophan [cytosol]. Y+LAT2 Utilized transport, encoded by SLC7A6. PMID 14770309, 14770310.
- Sodium [extracellular space] + Glycine [extracellular space] + L-tryptophan [cytosol] → Sodium [cytosol] + Glycine [cytosol] + L-tryptophan [extracellular space]. Y+LAT2 Utilized transport, encoded by SLC7A6. PMID 14770309, 14770310.
- Sodium [extracellular space] + Glycine [cytosol] + L-phenylalanine [extracellular space] → Sodium [cytosol] + Glycine [extracellular space] + L-phenylalanine [cytosol]. Y+LAT2 Utilized transport, encoded by SLC7A6. PMID 14770309, 14770310.
- Sodium [extracellular space] + Glycine [extracellular space] + L-phenylalanine [cytosol] → Sodium [cytosol] + Glycine [cytosol] + L-phenylalanine [extracellular space]. Y+LAT2 Utilized transport, encoded by SLC7A6. PMID 14770309, 14770310.
- Sodium [extracellular space] + Glycine [cytosol] + L-tyrosine [extracellular space] → Sodium [cytosol] + Glycine [extracellular space] + L-tyrosine [cytosol]. Y+LAT2 Utilized transport, encoded by SLC7A6. PMID 14770309, 14770310.
- Sodium [extracellular space] + Glycine [extracellular space] + L-tyrosine [cytosol] → Sodium [cytosol] + Glycine [cytosol] + L-tyrosine [extracellular space]. Y+LAT2 Utilized transport, encoded by SLC7A6. PMID 14770309, 14770310.
- Sodium [extracellular space] + Glycine [cytosol] + L-leucine [extracellular space] → Sodium [cytosol] + Glycine [extracellular space] + L-leucine [cytosol]. Y+LAT2 Utilized transport, encoded by SLC7A6. PMID 14770309, 14770310.
- Sodium [extracellular space] + Glycine [extracellular space] + L-leucine [cytosol] → Sodium [cytosol] + Glycine [cytosol] + L-leucine [extracellular space]. Y+LAT2 Utilized transport, encoded by SLC7A6. PMID 14770309, 14770310.
- Sodium [extracellular space] + Glycine [cytosol] + L-proline [extracellular space] → Sodium [cytosol] + Glycine [extracellular space] + L-proline [cytosol]. Y+LAT2 Utilized transport, encoded by SLC7A6. PMID 14770309, 14770310.
- Sodium [extracellular space] + Glycine [extracellular space] + L-proline [cytosol] → Sodium [cytosol] + Glycine [cytosol] + L-proline [extracellular space]. Y+LAT2 Utilized transport, encoded by SLC7A6. PMID 14770309, 14770310.
- Sodium [extracellular space] + Glycine [cytosol] + L-valine [extracellular space] → Sodium [cytosol] + Glycine [extracellular space] + L-valine [cytosol]. Y+LAT2 Utilized transport, encoded by SLC7A6. PMID 14770309, 14770310.
- Sodium [extracellular space] + Glycine [extracellular space] + L-valine [cytosol] → Sodium [cytosol] + Glycine [cytosol] + L-valine [extracellular space]. Y+LAT2 Utilized transport, encoded by SLC7A6. PMID 14770309, 14770310.
- Sodium [extracellular space] + Glycine [cytosol] + L-threonine [extracellular space] → Sodium [cytosol] + Glycine [extracellular space] + L-threonine [cytosol]. Y+LAT2 Utilized transport, encoded by SLC7A6. PMID 14770309, 14770310.
- Sodium [extracellular space] + Glycine [extracellular space] + L-threonine [cytosol] → Sodium [cytosol] + Glycine [cytosol] + L-threonine [extracellular space]. Y+LAT2 Utilized transport, encoded by SLC7A6. PMID 14770309, 14770310.
- Sodium [extracellular space] + Glycine [cytosol] + L-homoserine [extracellular space] → Sodium [cytosol] + Glycine [extracellular space] + L-homoserine [cytosol]. Y+LAT2 Utilized transport, encoded by SLC7A6. PMID 14770309, 14770310.
- Sodium [extracellular space] + Glycine [extracellular space] + L-homoserine [cytosol] → Sodium [cytosol] + Glycine [cytosol] + L-homoserine [extracellular space]. Y+LAT2 Utilized transport, encoded by SLC7A6. PMID 14770309, 14770310.
- Sodium [extracellular space] + Glycine [cytosol] + L-isoleucine [extracellular space] → Sodium [cytosol] + Glycine [extracellular space] + L-isoleucine [cytosol]. Y+LAT2 Utilized transport, encoded by SLC7A6. PMID 14770309, 14770310.
- Sodium [extracellular space] + Glycine [extracellular space] + L-isoleucine [cytosol] → Sodium [cytosol] + Glycine [cytosol] + L-isoleucine [extracellular space]. Y+LAT2 Utilized transport, encoded by SLC7A6. PMID 14770309, 14770310.
- Glycine [cytosol] + L-lysinium(1+) [extracellular space] → Glycine [extracellular space] + L-lysinium(1+) [cytosol]. Amino Acid-Polyamine-Organocation (APC) TCDB:2.A.3.8.15, encoded by SLC7A9. PMID 14770309, 14770310.
- Sodium [extracellular space] + Glycine [extracellular space] + L-lysinium(1+) [cytosol] → Sodium [cytosol] + Glycine [cytosol] + L-lysinium(1+) [extracellular space]. Y+LAT2 Utilized transport, encoded by SLC7A6. PMID 14770309, 14770310.
- Glycine [cytosol] + Ornithine [extracellular space] → Ornithine [cytosol] + Glycine [extracellular space]. Amino Acid-Polyamine-Organocation (APC) TCDB:2.A.3.8.15, encoded by SLC7A9. PMID 14770309, 14770310.
- Sodium [extracellular space] + Ornithine [cytosol] + Glycine [extracellular space] → Sodium [cytosol] + Glycine [cytosol] + Ornithine [extracellular space]. Y+LAT2 Utilized transport, encoded by SLC7A6. PMID 14770309, 14770310.
- H2O + Glycyl-glycine ⇌ 2 Glycine in the cytosol. hydrolysis of glycylycine for uptake, encoded by CNDP1 or CNDP2. PMID 6993048, 4919261, 20178671, 12473676. Dipeptides and tripeptides enter the brush border of the intestinal mucosal cells, where they are hydrolyzed to free amino acids, which are then transported into hepatic portal vein. Peptides entering by transcellular or paracellular mechanisms elicit allergic reactions to food (Robert K. Murray, David A. Bender, Kathleen M. Botham, Peter J. kennelly, Victor W. Rodwell, P. Anthony Weil (2009) 28th edition, Harper's illustrated biochemistry,Mc Graw Hill, page 462). formation and hydrolysis of diglycine is a reversible process (David L. Nelson, Michael M. Cox, Lehniniger principles of biochemist
- H2O + Glycylleucine ⇌ Glycine + L-leucine in the cytosol. hydrolysis of Glycylleucine in the small intestine for cellular uptake (EC 3.4.11.2), encoded by DPEP1 or CNDP2. PMID 4074331, 964683. BRENDA also lists beta-Ala-His dipeptidase (E.C. 3.4.13.20) as another enzyme catalyzing this reaction, but no literature evidence found.
- H2O + Glycylproline ⇌ Glycine + L-proline in the cytosol. hydrolysis of Prolylglycine in the small intestine for cellular uptake (EC 3.4.13.18), encoded by PEPD. PMID 14580160, 2317925, 18340504. prolidase 1 and 2 both have same E.C. Numbers, prolidase 1 has a substrate preference for glycylproline where as prolidase 2 catalyzes very slowly this reaction (PMID: 14580160).
- H2O + Glycylsarcosine ⇌ Glycine + Sarcosine in the cytosol. Hydrolysis of glycylsarcosine for uptake, encoded by TPP1. PMID 6746633, 4778946, 7171621, 3293467. glycine-sarcosine is resistant to hydrolysis and the only enzyme to catalyze hydrolysis is prolidase in rabbit intestine (PMID:6746633). Further glycine-sarcosine and glycylalanine have been assumed to have a common transport system. It may also remain intact (PMID: 3293467).
- H+ [cytosol] + Sodium [extracellular space] + Glycine [extracellular space] ⇌ H+ [extracellular space] + Sodium [cytosol] + Glycine [cytosol]. transport of Glycine into the cell coupled with co-transport with Sodium and counter transport with proton by SNAT5 transporter., encoded by SLC38A5. PMID 12845534, 18195088. SNAT5 performs both symport with sodium and antiport with proton, for the net transport of neutral amino acid into the cell. Cellular localization has been reported in stomach, brain, liver, lung, small intestine, spleen, colon and kidney. (PMID: 12845534)
- H2O + L-Prolinylglycine ⇌ Glycine + L-proline in the cytosol. hydrolysis of glycylproline in the small intestine for cellular uptake, encoded by PEPD. PMID 15552267.
- H2O + Leucylglycine ⇌ Glycine + L-leucine in the cytosol. hydrolysis of leucylglycine (EC 3.4.11.1), no gene assigned. most probable reaction. added during gap filling.
- L-serine [extracellular space] + L-leucine [cytosol] ⇌ L-serine [cytosol] + L-leucine [extracellular space]. Amino Acid-Polyamine-Organocation (APC) TCDB:2.A.3.8.1, encoded by SLC7A5. PMID 14770309, 14770310.
- L-tryptophan [extracellular space] + L-leucine [cytosol] ⇌ L-leucine [extracellular space] + L-tryptophan [cytosol]. Amino Acid-Polyamine-Organocation (APC) TCDB:2.A.3.8.1, encoded by SLC7A5. PMID 14770309, 14770310.
- L-phenylalanine [extracellular space] + L-leucine [cytosol] ⇌ L-leucine [extracellular space] + L-phenylalanine [cytosol]. Amino Acid-Polyamine-Organocation (APC) TCDB:2.A.3.8.1, encoded by SLC7A5. PMID 14770309, 14770310.
- L-tyrosine [extracellular space] + L-leucine [cytosol] ⇌ L-leucine [extracellular space] + L-tyrosine [cytosol]. Amino Acid-Polyamine-Organocation (APC) TCDB:2.A.3.8.1, encoded by SLC7A5. PMID 14770309, 14770310.
- L-leucine [extracellular space] + L-proline [cytosol] ⇌ L-proline [extracellular space] + L-leucine [cytosol]. Amino Acid-Polyamine-Organocation (APC) TCDB:2.A.3.8.1, encoded by SLC7A5. PMID 14770309, 14770310.
- L-leucine [extracellular space] + L-valine [cytosol] ⇌ L-valine [extracellular space] + L-leucine [cytosol]. Amino Acid-Polyamine-Organocation (APC) TCDB:2.A.3.8.1, encoded by SLC7A5. PMID 14770309, 14770310.
- L-threonine [cytosol] + L-leucine [extracellular space] ⇌ L-threonine [extracellular space] + L-leucine [cytosol]. Amino Acid-Polyamine-Organocation (APC) TCDB:2.A.3.8.1, encoded by SLC7A5. PMID 14770309, 14770310.
- L-leucine [extracellular space] + L-homoserine [cytosol] ⇌ L-homoserine [extracellular space] + L-leucine [cytosol]. Amino Acid-Polyamine-Organocation (APC) TCDB:2.A.3.8.1, encoded by SLC7A5. PMID 14770309, 14770310.
- Sodium [extracellular space] + L-homoserine [extracellular space] → Sodium [cytosol] + L-homoserine [cytosol]. L-homoserine via sodium symport, encoded by (SLC7A1) or (SLC7A3) or (SLC7A2). PMID 11591158, 11891586, 12049641, 1348489, 14770310, 7534987, 8954799.
- L-serine [extracellular space] + L-homoserine [cytosol] ⇌ L-serine [cytosol] + L-homoserine [extracellular space]. Amino Acid-Polyamine-Organocation (APC) TCDB:2.A.3.8.1, encoded by SLC7A5. PMID 14770309, 14770310.
- L-methionine [extracellular space] + L-homoserine [cytosol] ⇌ L-methionine [cytosol] + L-homoserine [extracellular space]. Amino Acid-Polyamine-Organocation (APC) TCDB:2.A.3.8.1, encoded by SLC7A5. PMID 14770309, 14770310.
- L-tryptophan [extracellular space] + L-homoserine [cytosol] ⇌ L-homoserine [extracellular space] + L-tryptophan [cytosol]. Amino Acid-Polyamine-Organocation (APC) TCDB:2.A.3.8.1, encoded by SLC7A5. PMID 14770309, 14770310.
- L-phenylalanine [extracellular space] + L-homoserine [cytosol] ⇌ L-homoserine [extracellular space] + L-phenylalanine [cytosol]. Amino Acid-Polyamine-Organocation (APC) TCDB:2.A.3.8.1, encoded by SLC7A5. PMID 14770309, 14770310.
- L-tyrosine [extracellular space] + L-homoserine [cytosol] ⇌ L-homoserine [extracellular space] + L-tyrosine [cytosol]. Amino Acid-Polyamine-Organocation (APC) TCDB:2.A.3.8.1, encoded by SLC7A5. PMID 14770309, 14770310.
- L-proline [extracellular space] + L-homoserine [cytosol] ⇌ L-homoserine [extracellular space] + L-proline [cytosol]. Amino Acid-Polyamine-Organocation (APC) TCDB:2.A.3.8.1, encoded by SLC7A5. PMID 14770309, 14770310.
- L-valine [extracellular space] + L-homoserine [cytosol] ⇌ L-homoserine [extracellular space] + L-valine [cytosol]. Amino Acid-Polyamine-Organocation (APC) TCDB:2.A.3.8.1, encoded by SLC7A5. PMID 14770309, 14770310.
- L-threonine [extracellular space] + L-homoserine [cytosol] ⇌ L-threonine [cytosol] + L-homoserine [extracellular space]. Amino Acid-Polyamine-Organocation (APC) TCDB:2.A.3.8.1, encoded by SLC7A5. PMID 14770309, 14770310.
- L-homoserine [extracellular space] + L-isoleucine [cytosol] ⇌ L-isoleucine [extracellular space] + L-homoserine [cytosol]. Amino Acid-Polyamine-Organocation (APC) TCDB:2.A.3.8.1, encoded by SLC7A5. PMID 14770309, 14770310.
- Sodium [extracellular space] + L-serine [extracellular space] + L-homoserine [cytosol] → Sodium [cytosol] + L-serine [cytosol] + L-homoserine [extracellular space]. Y+LAT2 Utilized transport, encoded by SLC7A6. PMID 14770309, 14770310.
- Sodium [extracellular space] + L-serine [cytosol] + L-homoserine [extracellular space] → Sodium [cytosol] + L-serine [extracellular space] + L-homoserine [cytosol]. Y+LAT2 Utilized transport, encoded by SLC7A6. PMID 14770309, 14770310.
- Sodium [extracellular space] + L-methionine [extracellular space] + L-homoserine [cytosol] → Sodium [cytosol] + L-methionine [cytosol] + L-homoserine [extracellular space]. Y+LAT2 Utilized transport, encoded by SLC7A6. PMID 14770309, 14770310.
- Sodium [extracellular space] + L-methionine [cytosol] + L-homoserine [extracellular space] → Sodium [cytosol] + L-methionine [extracellular space] + L-homoserine [cytosol]. Y+LAT2 Utilized transport, encoded by SLC7A6. PMID 14770309, 14770310.
- Sodium [extracellular space] + L-tryptophan [extracellular space] + L-homoserine [cytosol] → Sodium [cytosol] + L-homoserine [extracellular space] + L-tryptophan [cytosol]. Y+LAT2 Utilized transport, encoded by SLC7A6. PMID 14770309, 14770310.
- Sodium [extracellular space] + L-homoserine [extracellular space] + L-tryptophan [cytosol] → Sodium [cytosol] + L-tryptophan [extracellular space] + L-homoserine [cytosol]. Y+LAT2 Utilized transport, encoded by SLC7A6. PMID 14770309, 14770310.
- Sodium [extracellular space] + L-phenylalanine [extracellular space] + L-homoserine [cytosol] → Sodium [cytosol] + L-homoserine [extracellular space] + L-phenylalanine [cytosol]. Y+LAT2 Utilized transport, encoded by SLC7A6. PMID 14770309, 14770310.
- Sodium [extracellular space] + L-homoserine [extracellular space] + L-phenylalanine [cytosol] → Sodium [cytosol] + L-phenylalanine [extracellular space] + L-homoserine [cytosol]. Y+LAT2 Utilized transport, encoded by SLC7A6. PMID 14770309, 14770310.
- Sodium [extracellular space] + L-tyrosine [extracellular space] + L-homoserine [cytosol] → Sodium [cytosol] + L-homoserine [extracellular space] + L-tyrosine [cytosol]. Y+LAT2 Utilized transport, encoded by SLC7A6. PMID 14770309, 14770310.
- Sodium [extracellular space] + L-homoserine [extracellular space] + L-tyrosine [cytosol] → Sodium [cytosol] + L-tyrosine [extracellular space] + L-homoserine [cytosol]. Y+LAT2 Utilized transport, encoded by SLC7A6. PMID 14770309, 14770310.
- Sodium [extracellular space] + L-leucine [extracellular space] + L-homoserine [cytosol] → Sodium [cytosol] + L-homoserine [extracellular space] + L-leucine [cytosol]. Y+LAT2 Utilized transport, encoded by SLC7A6. PMID 14770309, 14770310.
- Sodium [extracellular space] + L-homoserine [extracellular space] + L-leucine [cytosol] → Sodium [cytosol] + L-leucine [extracellular space] + L-homoserine [cytosol]. Y+LAT2 Utilized transport, encoded by SLC7A6. PMID 14770309, 14770310.
- Sodium [extracellular space] + L-proline [extracellular space] + L-homoserine [cytosol] → Sodium [cytosol] + L-homoserine [extracellular space] + L-proline [cytosol]. Y+LAT2 Utilized transport, encoded by SLC7A6. PMID 14770309, 14770310.
- Sodium [extracellular space] + L-homoserine [extracellular space] + L-proline [cytosol] → Sodium [cytosol] + L-proline [extracellular space] + L-homoserine [cytosol]. Y+LAT2 Utilized transport, encoded by SLC7A6. PMID 14770309, 14770310.
- Sodium [extracellular space] + L-valine [extracellular space] + L-homoserine [cytosol] → Sodium [cytosol] + L-homoserine [extracellular space] + L-valine [cytosol]. Y+LAT2 Utilized transport, encoded by SLC7A6. PMID 14770309, 14770310.
- Sodium [extracellular space] + L-homoserine [extracellular space] + L-valine [cytosol] → Sodium [cytosol] + L-valine [extracellular space] + L-homoserine [cytosol]. Y+LAT2 Utilized transport, encoded by SLC7A6. PMID 14770309, 14770310.
- Sodium [extracellular space] + L-threonine [extracellular space] + L-homoserine [cytosol] → Sodium [cytosol] + L-threonine [cytosol] + L-homoserine [extracellular space]. Y+LAT2 Utilized transport, encoded by SLC7A6. PMID 14770309, 14770310.
- Sodium [extracellular space] + L-threonine [cytosol] + L-homoserine [extracellular space] → Sodium [cytosol] + L-threonine [extracellular space] + L-homoserine [cytosol]. Y+LAT2 Utilized transport, encoded by SLC7A6. PMID 14770309, 14770310.
- Sodium [extracellular space] + L-isoleucine [extracellular space] + L-homoserine [cytosol] → Sodium [cytosol] + L-homoserine [extracellular space] + L-isoleucine [cytosol]. Y+LAT2 Utilized transport, encoded by SLC7A6. PMID 14770309, 14770310.
- Sodium [extracellular space] + L-homoserine [extracellular space] + L-isoleucine [cytosol] → Sodium [cytosol] + L-isoleucine [extracellular space] + L-homoserine [cytosol]. Y+LAT2 Utilized transport, encoded by SLC7A6. PMID 14770309, 14770310.
- L-lysinium(1+) [extracellular space] + L-homoserine [cytosol] → L-lysinium(1+) [cytosol] + L-homoserine [extracellular space]. Amino Acid-Polyamine-Organocation (APC) TCDB:2.A.3.8.15, encoded by SLC7A9. PMID 14770309, 14770310.
- Sodium [extracellular space] + L-lysinium(1+) [cytosol] + L-homoserine [extracellular space] → Sodium [cytosol] + L-lysinium(1+) [extracellular space] + L-homoserine [cytosol]. Y+LAT2 Utilized transport, encoded by SLC7A6. PMID 14770309, 14770310.
- Ornithine [extracellular space] + L-homoserine [cytosol] → Ornithine [cytosol] + L-homoserine [extracellular space]. Amino Acid-Polyamine-Organocation (APC) TCDB:2.A.3.8.15, encoded by SLC7A9. PMID 14770309, 14770310.
- Sodium [extracellular space] + Ornithine [cytosol] + L-homoserine [extracellular space] → Sodium [cytosol] + Ornithine [extracellular space] + L-homoserine [cytosol]. Y+LAT2 Utilized transport, encoded by SLC7A6. PMID 14770309, 14770310.
- L-histidine [extracellular space] + L-homoserine [cytosol] → L-homoserine [extracellular space] + L-histidine [cytosol]. Amino Acid-Polyamine-Organocation (APC) TCDB:2.A.3.8.15, encoded by SLC7A9. PMID 14770309, 14770310.
- Sodium [extracellular space] + L-serine [extracellular space] + L-histidine [cytosol] → Sodium [cytosol] + L-serine [cytosol] + L-histidine [extracellular space]. Y+LAT2 Utilized transport, encoded by SLC7A6. PMID 14770309, 14770310.
- L-serine [cytosol] + L-histidine [extracellular space] → L-serine [extracellular space] + L-histidine [cytosol]. Amino Acid-Polyamine-Organocation (APC) TCDB:2.A.3.8.15, encoded by SLC7A9. PMID 14770309, 14770310.
- Sodium [extracellular space] + L-methionine [extracellular space] + L-histidine [cytosol] → Sodium [cytosol] + L-methionine [cytosol] + L-histidine [extracellular space]. Y+LAT2 Utilized transport, encoded by SLC7A6. PMID 14770309, 14770310.
- L-methionine [cytosol] + L-histidine [extracellular space] → L-methionine [extracellular space] + L-histidine [cytosol]. Amino Acid-Polyamine-Organocation (APC) TCDB:2.A.3.8.15, encoded by SLC7A9. PMID 14770309, 14770310.
- Sodium [extracellular space] + L-tryptophan [extracellular space] + L-histidine [cytosol] → Sodium [cytosol] + L-histidine [extracellular space] + L-tryptophan [cytosol]. Y+LAT2 Utilized transport, encoded by SLC7A6. PMID 14770309, 14770310.
- L-histidine [extracellular space] + L-tryptophan [cytosol] → L-tryptophan [extracellular space] + L-histidine [cytosol]. Amino Acid-Polyamine-Organocation (APC) TCDB:2.A.3.8.15, encoded by SLC7A9. PMID 14770309, 14770310.
- Sodium [extracellular space] + L-phenylalanine [extracellular space] + L-histidine [cytosol] → Sodium [cytosol] + L-histidine [extracellular space] + L-phenylalanine [cytosol]. Y+LAT2 Utilized transport, encoded by SLC7A6. PMID 14770309, 14770310.